acetoacetate degradation (to acetyl CoA) in Acinetobacter baylyi ADP1
Subsystem of OptFlux repository model iAbaylyiV4, a genome-scale metabolic model of Acinetobacter baylyi ADP1. It holds 2 reactions and 4 genes.
The model file names no subsystems; reactions are grouped by the subsystem or pathway that their identifiers have in BiGG, VMH, KEGG or MetaCyc, so a group may be only a fragment of its pathway.

1. acetoacetyl-coa transferase
   acetoacetate + acetyl-coa ⇌ acetoacetyl-coa + acetate  (cytosol)
   Genes: ACIAD_RS11410 [ACIAD2513] and ACIAD_RS11415 [ACIAD2514]

2. acetyl-coa c-acetyltransferase
   acetoacetyl-coa + CoA ⇌ 2 acetyl-coa  (cytosol)
   Genes: ACIAD_RS11425 [ACIAD2516] or ACIAD_RS03195 [ACIAD0694]

Genes: ACIAD_RS11410, ACIAD_RS11415, ACIAD_RS11425, ACIAD_RS03195